Pathway figure: Targeting the Diabetic Chaperome to Improve Peripheral Neuropathy
Paper: Targeting the Diabetic Chaperome to Improve Peripheral Neuropathy. Rick T. Dobrowsky. Curr Diab Rep. ;16(8):71-71. PMC4929790, F2a
Candidate Homo sapiens genes, from OCR of the figure and alias matching: TNF, MICE, SERPINE1, LCN2, CCN2, LOX, PRSS2, ANGPT2, FUT3, THBS1, CSF2RB, CXCR2, TREM2, ANXA1, ITGB2, F3, VCAM1, GBP2, NOS1, NANOS1, CTSS, ARC, NOL3, S100A1, HRNR, S100A10, S100A11, S100A12, S100A13, S100A14, S100A16, S100A2, S100A3, S100A4, S100A5, S100A6, S100A7, S100A7A, S100A8, S100A9, TCHHL1, UCP1, ARHGDIB, CYTIP, HADHA, LGALS1, PIAS1, TMEM132A, MGST3, MGST2, FABP4, NFKBIA, MPO, RPSA, TXNIP, IRF1, ELK3, EPHB1, SLC6A2, NR4A1, FOS, FOSB, FOSL1, FOSL2, NCOR2, CEBPD, HIVEP1, IRF7

Caption: Effect of diabetes and KU-596 therapy on the TNF network in dorsal root ganglion. C57Bl/6N mice were rendered diabetic using two injections of streptozotocin. After 12 weeks of diabetes, the mice were treated once per week for 4 weeks with 20 mg/kg of KU-596 or the drug vehicle, Captisol. Nondiabetic mice received similar treatments. After 16 weeks, the mice were euthanized and mRNA was isolated from the L4–L6 lumbar dorsal root ganglia (DRG) with three to five biologic replicates per group for RNA-Seq analysis. Differentially expressed genes were submitted to Ingenuity Pathway Analysis to identify and model the gene networks. The effect of diabetes on the predicted activation state of members of the TNF network in the absence (a) or presence (b) of KU-596 therapy is shown. Please see [] for additional experimental details
